Subunit: PRPS1
Organism: Homo sapiens

Complexes listed under this subunit:
1. PRPS1 x2 [PDB; PDB:8dbc, PDB:2hcr, PDB:2h06, PDB:8dbn, PDB:8dbd, PDB:8dbo, PDB:8dbf, PDB:2h07]